EC 2.4.1.351: rhamnogalacturonan I rhamnosyltransferase (BRENDA)
Synonyms: RG I rhamnosyltransferase, RG-I:rhamnosyltransferase, RRT

Uehara, Y.; Tamura, S.; Maki, Y.; Yagyu, K.; Mizoguchi, T.; Tamiaki, H.; Imai, T.; Ishii, T.; Ohashi, T.; Fujiyama, K.; Ishimizu, T. Biochemical characterization of rhamnosyltransferase involved in biosynthesis of pectic rhamnogalacturonan I in plant cell wall (2017), Biochem. Biophys. Res. Commun., 486, 130-136 .
Organisms: Vigna angularis
Protein: azuki bean, cultivar Erimo-wase
Natural substrates and products: UDP-beta-L-rhamnose + alpha-D-galacturonosyl-[(1->2)-alpha-L-rhamnosyl-(1->4)-alpha-D-galacturonosyl]n -> UDP + [(1->2)-alpha-L-rhamnosyl-(1->4)-alpha-D-galacturonosyl]n+1
Substrates and products: the enzyme prefers longer acceptor substrates like fluorogenic pyridylaminated rhamnogalacturonan-I-backbone oligosaccharides with a degree of polymerization of more than 7
Metals and ions: the enzyme does not require any metal ions for its activity
Function: physiological function (the enzyme activity coincides with epicotyl growth)
Localisation: endoplasmic reticulum; Golgi apparatus; microsome
Source tissue: epicotyl
Names used: RG-I:rhamnosyltransferase; RRT